L-arginine degradation via AST pathway in Burkholderia orbicola (strain MC0-3)

Class: Amino-acid degradation

Sub-pathway: L-glutamate and succinate from L-arginine
Step 2 of 5: N-succinylarginine dihydrolase, gene astB (Bcenmc03_1161), UniProt B1JYT6, EC 3.5.3.23
  N(2)-succinyl-L-arginine + 2 H2O + 2 H(+) = N(2)-succinyl-L-ornithine + 2 NH4(+) + CO2 [RHEA:19533]
  Function: Catalyzes the hydrolysis of N(2)-succinylarginine into N(2)-succinylornithine, ammonia and CO(2).
  Evidence for the pathway: by sequence model
Step 4 of 5: N-succinylglutamate 5-semialdehyde dehydrogenase, gene astD (Bcenmc03_1160), UniProt B1JYT5, EC 1.2.1.71
  N-succinyl-L-glutamate 5-semialdehyde + NAD(+) + H2O = N-succinyl-L-glutamate + NADH + 2 H(+) [RHEA:10812]
  Function: Catalyzes the NAD-dependent reduction of succinylglutamate semialdehyde into succinylglutamate.
  Evidence for the pathway: by sequence model
Step 5 of 5: Succinylglutamate desuccinylase, gene astE (Bcenmc03_1162), UniProt B1JYT7, EC 3.5.1.96
  N-succinyl-L-glutamate + H2O = L-glutamate + succinate [RHEA:15169]
  Cofactors: Zn(2+)
  Function: Transforms N(2)-succinylglutamate into succinate and glutamate.
  Evidence for the pathway: by sequence model
